gossypetin metabolism

Organisms with evidence: Mesembryanthemum crystallinum
Source: MetaCyc

Identifier: PWY-7495
Pathway class: Flavonol Biosynthesis
Linked pathways: quercetin -> flavonol biosynthesis
Expected taxonomic range: Magnoliopsida
Expected taxonomic range: Magnoliopsida

Reaction steps:
1. quercetin + NADPH + oxygen + H+ => gossypetin + NADP+ + H2O (EC 1.14.99.-; RXN-15522)
   enzyme: quercetin 8-O-hydroxylase, gene not recorded (protein flavonoid 8-O-hydroxylase); inhibited by tetcyclacis, p-hydroxymercuribenzoate, ketoconazole
2. UDP-α-D-glucose + gossypetin => gossypetin 7-O-glucoside + UDP + H+ (EC 2.4.1.237; RXN-15523)
   enzyme: gossypetin 7-O-glucosyltransferase, gene not recorded (protein flavonol 7-O-glucosyltransferase); activated by potassium cyanide, Ca2+, Mg2+; inhibited by Cu2+, Co2+, N-methylmaleimide, p-hydroxymercuribenzoate, Hg2+, Fe2+
3. S-adenosyl-L-methionine + gossypetin => H+ + S-adenosyl-L-homocysteine + 3,3',4',5,7-pentahydroxy-8-methoxyflavone (EC 2.1.1.88; 2.1.1.88-RXN)
   enzyme: gossypetin 8-O-methyltransferase [Mesembryanthemum crystallinum], encoded by PFOMT (Q6YI95); activated by Zn2+, Co2+, Ca2+, Mg2+; inhibited by Cu2+
   enzyme: gossypetin 8-O-methyltransferase, gene not recorded (protein 8-hydroxyflavonol 8-O-methyltransferase); activated by Mg2+; inhibited by EDTA
   follows step 1

Genes (1): PFOMT
